One subsystem of iSynCJ816, a genome-scale metabolic model of Synechocystis sp. PCC 6803: 49 reactions.
The model file names no subsystems; reactions are grouped by the subsystem or pathway that their identifiers have in BiGG, VMH, KEGG or MetaCyc, so a group may be only a fragment of its pathway.

Boundary reactions, extracellular space, leaves the system: Acetate; 2-Oxoglutarate; L-Alanine; Citrate; Carbon monoxide; CO2; Cyanate; D-Fructose; Fumarate; 2-(beta-D-Glucosyl)-sn-glycerol; L-Glutamine; L-Glutamate; Glycine; Hydrogen; Bicarbonate; L-Histidine; L-Leucine; L-Lysine; L-Malate; Ammonium; Putrescine; Pyruvate; L-Serine; L-Proline; Spermidine; Succinate; Sucrose C12H22O11; Urea CH4N2O; L-Arginine.
Boundary reactions, extracellular space, both ways: Calcium; Co2+; Copper; Fe2+; Iron (Fe3+); D-Glucose; H+; H2O; Potassium; Magnesium; Manganese; Molybdate; Sodium; Nickel; Nitrate; O2; Phosphate; Sulfate; Zinc.
Boundary reactions, extracellular space, closed by default: Light.

Subsystem: Extracellular exchange